Ortholog: D-arabinan endo alpha-(1,5)-arabinofuranosidase
KEGG ortholog K27495
Symbol: endoMA
EC: 3.2.1.226

Functional classification
* KEGG Orthology (KO) > Not Included in Pathway or Brite > Unclassified: metabolism > Enzymes with EC numbers
* Enzymes > 3. Hydrolases > 3.2  Glycosylases > 3.2.1  Glycosidases, i.e. enzymes that hydrolyse O- and S-glycosyl compounds > 3.2.1.226  D-arabinan endo alpha-(1,5)-arabinofuranosidase

Genes in model organisms
* Mycobacterium tuberculosis H37Rv: Rv1754c, Rv3707c

Cross-references
* CAZy: GH183

References
* Shimokawa M et al. Identification and characterization of endo-alpha-, exo-alpha-, and exo-beta-D-arabinofuranosidases degrading lipoarabinomannan and arabinogalactan of mycobacteria. Nat Commun 14:5803 (2023) doi:10.1038/s41467-023-41431-2
